One subsystem of Plata2010_P_falciparum_iTH366 (BioModels MODEL1007060000), a genome-scale metabolic model of Plasmodium falciparum: 55 reactions and 7 genes.

1. Acetaldehyde reversible transport
   Acetaldehyde_C2H4O [extraorganism] <=> Acetaldehyde_C2H4O [cytosol]

2. Choline uniport
   Choline_C5H14NO [extraorganism] <=> Choline_C5H14NO [cytosol]
   Genes: PFL0620c

3. CO2 transporter via diffusion
   CO2_CO2 [extraorganism] <=> CO2_CO2 [cytosol]

4. Iron  II  transport
   Fe2_Fe [extraorganism] => Fe2_Fe [cytosol]
   Genes: PFF0450c

5. Formate transport via diffusion
   Formate_CH1O2 [extraorganism] <=> Formate_CH1O2 [cytosol]

6. D-fructose transport in via uniport
   D Fructose [extraorganism] <=> D Fructose [cytosol]

7. D glucosamine 6 phosphate reversible uniport
   D Glucosamine 6 phosphate [extraorganism] <=> D Glucosamine 6 phosphate [cytosol]

8. Glucosamine transport (uniport)
   D Glucosamine [extraorganism] <=> D Glucosamine [cytosol]

9. Glycocholate transport via bicarbonate countertransport
   lycocholate_C26H43NO6 [extraorganism] + Bicarbonate_CHO3 [cytosol] <=> lycocholate_C26H43NO6 [cytosol] + Bicarbonate_CHO3 [extraorganism]

10. GLCt1r
   D Glucose [extraorganism] <=> D Glucose [cytosol]
   Genes: PFB0210c

11. Glycerol transport via channel
   Glycerol_C3H8O3 [cytosol] <=> Glycerol_C3H8O3 [extraorganism]
   Genes: PF11_0338

12. Oxidized glutathione irreversible uniport
   Oxidized glutathione [extraorganism] <=> Oxidized glutathione [cytosol]
   Genes: PFA0590w

13. GTHRDti
   Reduced glutathione [extraorganism] <=> Reduced glutathione [cytosol]
   Genes: PFA0590w

14. Hydrogen peroxide transport via diffusion
   Hydrogen peroxide [extraorganism] <=> Hydrogen peroxide [cytosol]

15. H2O transport via diffusion
   H2O_H2O [extraorganism] <=> H2O_H2O [cytosol]
   Genes: PF11_0338

16. Maltose transport (uniport)
   Maltose_C12H22O11 [extraorganism] <=> Maltose_C12H22O11 [cytosol]

17. Mannose transport (uniport)
   D Mannose [extraorganism] <=> D Mannose [cytosol]

18. Methylglyoxal transport (cytosol to extracellular)
   Methylglyoxal_C3H4O2 [cytosol] => Methylglyoxal_C3H4O2 [extraorganism]

19. Ammonia reversible transport
   Ammonium_H4N [extraorganism] <=> Ammonium_H4N [cytosol]
   Genes: PF11_0338

20. NO transport (diffusion)
   Nitric oxide NO [extraorganism] <=> Nitric oxide NO [cytosol]

21. Superoxide anion transport via diffusion (extracellular)
   Superoxide anion [cytosol] <=> Superoxide anion [extraorganism]

22. O2 transport  diffusion
   O2_O2 [extraorganism] <=> O2_O2 [cytosol]

23. Octanoate transport via diffusion
   octanoate n C80 [extraorganism] <=> octanoate n C80 [cytosol]

24. ORNtiDF
   Ornithine_C5H13N2O2 [extraorganism] => Ornithine_C5H13N2O2 [cytosol]

25. PPAt
   Propionate n C30 [extraorganism] => Propionate n C30 [cytosol]

26. D sorbitol transport via passive diffusion
   D Sorbitol [extraorganism] <=> D Sorbitol [cytosol]

27. Sulfate transport via bicarbonate countertransport
   2 Bicarbonate_CHO3 [cytosol] + Sulfate_O4S [extraorganism] => 2 Bicarbonate_CHO3 [extraorganism] + Sulfate_O4S [cytosol]

28. Sulfate irreversible uniport
   Sulfate_O4S [extraorganism] => Sulfate_O4S [cytosol]

29. TTDCAt
   tetradecanoate n C140 [extraorganism] => tetradecanoate n C140 [cytosol]

30. Urea transport via facilitate diffusion
   Urea_CH4N2O [extraorganism] <=> Urea_CH4N2O [cytosol]

31. 4AHMMPtr
   4 Amino 5 hydroxymethyl 2 methylpyrimidine [extraorganism] <=> 4 Amino 5 hydroxymethyl 2 methylpyrimidine [cytosol]

32. HBtr
   Hemoglobin_R [extraorganism] => Hemoglobin_R [cytosol]

33. HXAt
   Hexanoate n C60 [extraorganism] <=> Hexanoate n C60 [cytosol]

34. 4 aminobutyrate reversible transport in via proton symport
   4 Aminobutanoate [extraorganism] + H_H [extraorganism] <=> 4 Aminobutanoate [cytosol] + H_H [cytosol]

35. Acetate reversible transport via proton symport
   Acetate_C2H3O2 [extraorganism] + H_H [extraorganism] <=> Acetate_C2H3O2 [cytosol] + H_H [cytosol]

36. 2 oxoglutarate reversible transport via symport
   2 Oxoglutarate [extraorganism] + H_H [extraorganism] <=> 2 Oxoglutarate [cytosol] + H_H [cytosol]

37. Alpha ketoglutaratemalate transporter
   2 Oxoglutarate [cytosol] + L Malate [extraorganism] <=> L Malate [cytosol] + 2 Oxoglutarate [extraorganism]

38. L malate reversible transport via proton symport
   H_H [extraorganism] + L Malate [extraorganism] <=> H_H [cytosol] + L Malate [cytosol]

39. Citrate reversible transport via symport
   Citrate_C6H5O7 [extraorganism] + H_H [extraorganism] <=> Citrate_C6H5O7 [cytosol] + H_H [cytosol]

40. D lactate transport via proton symport
   H_H [extraorganism] + D Lactate [extraorganism] <=> H_H [cytosol] + D Lactate [cytosol]

41. Fumarate reversible transport via symport
   Fumarate_C4H2O4 [extraorganism] + H_H [extraorganism] <=> Fumarate_C4H2O4 [cytosol] + H_H [cytosol]

42. Proton diffusion
   H_H [cytosol] <=> H_H [extraorganism]

43. Ethanolamine transport in via proton symport
   Ethanolamine_C2H8NO [extraorganism] + H_H [extraorganism] => Ethanolamine_C2H8NO [cytosol] + H_H [cytosol]

44. L lactate reversible transport via proton symport
   H_H [extraorganism] + L Lactate [extraorganism] <=> H_H [cytosol] + L Lactate [cytosol]

45. Nitrite transport in via proton symport, reversible
   H_H [extraorganism] + Nitrite_NO2 [extraorganism] <=> H_H [cytosol] + Nitrite_NO2 [cytosol]
   Genes: PFC0725c

46. NO3t2rpp
   H_H [extraorganism] + Nitrate_NO3 [extraorganism] <=> H_H [cytosol] + Nitrate_NO3 [cytosol]
   Genes: PFC0725c

47. Phosphate reversible transport via symport
   H_H [extraorganism] + Phosphate_HO4P [extraorganism] <=> H_H [cytosol] + Phosphate_HO4P [cytosol]
   Genes: MAL13P1_206

48. PYRt2r
   H_H [extraorganism] + Pyruvate_C3H3O3 [extraorganism] <=> H_H [cytosol] + Pyruvate_C3H3O3 [cytosol]

49. Succinate transport via proton symport
   H_H [extraorganism] + Succinate_C4H4O4 [extraorganism] <=> H_H [cytosol] + Succinate_C4H4O4 [cytosol]

50. Fructose-6-phosphate transport via phosphate antiport
   2 Phosphate_HO4P [cytosol] + D Fructose 6 phosphate [extraorganism] => D Fructose 6 phosphate [cytosol] + 2 Phosphate_HO4P [extraorganism]

51. Glucose-6-phosphate transport via phosphate antiport
   2 Phosphate_HO4P [cytosol] + D Glucose 6 phosphate [extraorganism] => D Glucose 6 phosphate [cytosol] + 2 Phosphate_HO4P [extraorganism]

52. Putrescine transport in via proton symport, reversible
   H_H [extraorganism] + Putrescine_C4H14N2 [extraorganism] => H_H [cytosol] + Putrescine_C4H14N2 [cytosol]

53. Spermidine transport
   H_H [extraorganism] + Spermidine_C7H22N3 [extraorganism] => H_H [cytosol] + Spermidine_C7H22N3 [cytosol]

54. Oxalate transport via bicarbonate countertransport
   2 Bicarbonate_CHO3 [cytosol] + xalate_C2O4 [extraorganism] => 2 Bicarbonate_CHO3 [extraorganism] + xalate_C2O4 [cytosol]

55. Sulfate transport via oxalate countertransport (2:1)
   xalate_C2O4 [cytosol] + 2 Sulfate_O4S [extraorganism] => xalate_C2O4 [extraorganism] + 2 Sulfate_O4S [cytosol]

Subsystem: Transport